HBV-HCC pathways of top 10 downregulated miRNAs
Serum microRNA Profiles and Pathways in Hepatitis B-Associated Hepatocellular Carcinoma: A South African Study. Kurt Sartorius, et al. Int J Mol Sci. 2024 Jan;25(2). PMC10815595, F1

HBV-HCC pathways of top 10 downregulated miRNAs. In the HBx dysregulated HBV-HCC pathways, the top 10 downregulated miRNAs modulate expression in the TGF-B/SMAD pathway by targeting validated gene targets like TGFBR1 and SMAD3/CDKN1A/MYC to influence both oncogenesis and the loss of tumor suppression. In the P13K/AKT pathway, the top 10 downregulated miRNAs target PIK3A and AKT2/CHUK to influence NF-kB1 promotion of BCL2 to influence invasion, metastasis and anti-apoptosis, and in the JAK/STAT pathway, this miRNA panel targets STAT1/3 to influence hepatocyte proliferation. MAPK signaling is targeted by the top 10 downregulated miRNAs by influencing the expression of VDAC3/SRC and GRB2/SOS/KRAS to influence the MAP3K/MAP3/JUN and SMAD4 to influence oncogenesis in the SAPK/JNK. Similarly, MAPK signaling is influenced in the RAS/RAF/ERK pathway by this panel of miRNA targeting ARAF/MAP2KT/MAPK1/MYC and STAT3 to promote cell proliferation. Validated targets in cell cycle controls that are also dysregulated by the HBx protein include TP53/FAS/CDKN1A/CDK2, CCNE1/RBI and E2F1 to influence loss of cell cycle controls. See Table 2 and the Discussion section for further verification of the validated associations in HBV-HCC pathogenesis

Automatic matches of the figure's words to Homo sapiens gene names (unchecked): TGFBR1, CDKN1A, MYC, NDUFA13, CHUK, NFKB1, BCL2, GRB2, VDAC3, SRC, KRAS, MAPK3, JUN, TP53, FAS, CDK2, RB1, E2F1
